TRNA modification in Anaeromyxobacter dehalogenans (strain ATCC BAA-258 / DSM 21875 / 2CP-1)

Class: tRNA modification

Member: tRNA-cytidine(32) 2-sulfurtransferase, gene ttcA (A2cp1_0954), UniProt B8JEH9, EC 2.8.1.-
  cytidine(32) in tRNA + S-sulfanyl-L-cysteinyl-[cysteine desulfurase] + AH2 + ATP => 2-thiocytidine(32) in tRNA + L-cysteinyl-[cysteine desulfurase] + A + AMP + diphosphate + H(+) [RHEA:57048]
  Cofactors: Mg(2+), [4Fe-4S] cluster
  Location: Cytoplasm
  Function: Catalyzes the ATP-dependent 2-thiolation of cytidine in position 32 of tRNA, to form 2-thiocytidine (s(2)C32). The sulfur atoms are provided by the cysteine/cysteine desulfurase (IscS) system.
  Evidence for the pathway: by sequence model
